Text mining of the figure suggests these Homo sapiens genes: RXFP1, CAPN1, FZD1, FZD7, RSPO2, LZIC, CAPN2, WNT2, WNT5A, WNT1, FZD5, LGR5, CAST, FZD8, SFRP1, WNT3, WNT2B, FZD9, WNT3A

Caption: Interactions among CAST, WNT2/WNT2B, and Lgr5. Networks (physical interactions/co-expression/predicted/co-localization/genetic interactions/pathway/shared protein domains) and functions (G protein-coupled receptor binding/canonical Wnt signaling pathway/stem cell differentiation/positive regulation of Wnt signaling pathway) were involved.
Paper: CAST as a Potential Oncogene, Identified by Machine Search, in Gastric Cancer Infiltrated with Macrophages and Associated with Lgr5. Kuang-Tsu Yang, et al. Biomolecules. 2022 May;12(5):670. PMC9138541, F9
Pathway figure: CAST as a Potential Oncogene, Identified by Machine Search, in Gastric Cancer Infiltrated with Macrophages and Associated with Lgr5
